Curated chemical-gene interactions, Comparative Toxicogenomics Database
Organism: Homo sapiens

The compound results in increased expression of protein:
- ATF4, DDIT3, ERN1 (PMID 37741534)
- HMOX1, NQO1 (PMID 31342299)

The compound results in increased phosphorylation of protein:
- EIF2AK3, EIF2S1 (PMID 37741534)
- AKT1 (PMID 36341865)

The compound results in decreased expression of protein:
- MMP2, MMP9 (PMID 36341865)
- CCND1 (PMID 30910432)

The compound results in increased expression of mRNA:
- HMOX1, NQO1 (PMID 31342299)

The compound results in decreased phosphorylation of protein:
- AKT1 (PMID 30910432)

Interactions in context:
- the compound affects the reaction [shogaol affects the phosphorylation of AKT1 protein] (PMID 36341865)
- [the compound co-treated with INS protein] results in increased phosphorylation of AKT1 protein (PMID 33743404)
- the compound inhibits the reaction [[idelalisib co-treated with FASLG protein] results in decreased phosphorylation of AKT1 protein] (PMID 31445927)
- the compound inhibits the reaction [[INS protein co-treated with sodium arsenite] results in decreased phosphorylation of AKT1 protein] (PMID 33743404)
- the compound inhibits the reaction [[Miransertib co-treated with FASLG protein] results in decreased phosphorylation of AKT1 protein] (PMID 31445927)
- the compound inhibits the reaction [OTUB2 protein affects the phosphorylation of AKT1 protein] (PMID 37334762)
- the compound inhibits the reaction [rhoifolin results in decreased phosphorylation of AKT1 protein] (PMID 35383226)
- the compound inhibits the reaction [SC-66 compound results in decreased phosphorylation of AKT1 protein] (PMID 37741534)
- the compound inhibits the reaction [sinensetin results in decreased phosphorylation of AKT1 protein] (PMID 39434434)
- the compound inhibits the reaction [TRIM26 protein affects the phosphorylation of AKT1 protein] (PMID 33549581)
- [arecoline hydrobromide results in increased abundance of Arecoline] inhibits the reaction [the compound results in decreased phosphorylation of AKT1 protein] (PMID 30910432)
- the compound inhibits the reaction [[FASLG protein co-treated with idelalisib] results in increased expression of and affects the localization of BAX protein] (PMID 31445927)
- the compound inhibits the reaction [[FASLG protein co-treated with Miransertib] results in increased expression of and affects the localization of BAX protein] (PMID 31445927)
- the compound inhibits the reaction [glabridin results in increased expression of BAX protein] (PMID 36029289)
- the compound inhibits the reaction [[FASLG protein co-treated with idelalisib] results in decreased expression of BCL2 protein] (PMID 31445927)
- the compound inhibits the reaction [[FASLG protein co-treated with Miransertib] results in decreased expression of BCL2 protein] (PMID 31445927)
- the compound inhibits the reaction [glabridin results in decreased expression of BCL2 protein] (PMID 36029289)
- the compound inhibits the reaction [Lapatinib inhibits the reaction [sodium arsenite results in decreased expression of BCL2 protein]] (PMID 32890875)
- the compound inhibits the reaction [Lapatinib inhibits the reaction [sodium arsenite results in increased expression of BCL2 protein]] (PMID 32890875)
- the compound inhibits the reaction [[FASLG protein co-treated with idelalisib] results in decreased expression of BCL2L1 protein] (PMID 31445927)
- the compound inhibits the reaction [[FASLG protein co-treated with Miransertib] results in decreased expression of BCL2L1 protein] (PMID 31445927)
- the compound inhibits the reaction [[FASLG protein co-treated with idelalisib] results in increased cleavage of BID protein] (PMID 31445927)
- the compound inhibits the reaction [[FASLG protein co-treated with Miransertib] results in increased cleavage of BID protein] (PMID 31445927)
- the compound inhibits the reaction [1-Methyl-4-phenylpyridinium results in increased activity of CASP3 protein] (PMID 31342299)
- the compound inhibits the reaction [1-Methyl-4-phenylpyridinium results in increased expression of CASP3 protein modified form] (PMID 31342299)
- the compound inhibits the reaction [glabridin results in increased activity of CASP3 protein] (PMID 36029289)
- the compound inhibits the reaction [Lapatinib inhibits the reaction [sodium arsenite results in increased expression of CASP3 protein]] (PMID 32890875)
- the compound inhibits the reaction [rhoifolin results in increased cleavage of CASP3 protein] (PMID 35383226)
- the compound inhibits the reaction [idelalisib promotes the reaction [FASLG protein results in increased cleavage of CASP8 protein]] (PMID 31445927)
- the compound inhibits the reaction [Miransertib promotes the reaction [FASLG protein results in increased cleavage of CASP8 protein]] (PMID 31445927)
- the compound inhibits the reaction [[TNF protein co-treated with idelalisib] results in increased activity of CASP8 protein] (PMID 31445927)
- the compound inhibits the reaction [[TNF protein co-treated with Miransertib] results in increased activity of CASP8 protein] (PMID 31445927)
- the compound inhibits the reaction [1-Methyl-4-phenylpyridinium results in increased activity of CASP9 protein] (PMID 31342299)
- the compound inhibits the reaction [1-Methyl-4-phenylpyridinium results in increased expression of CASP9 protein modified form] (PMID 31342299)
- the compound inhibits the reaction [rhoifolin results in increased activity of CAT protein] (PMID 35383226)
- the compound inhibits the reaction [Lapatinib inhibits the reaction [sodium arsenite results in increased expression of CCND1 protein]] (PMID 32890875)
- [arecoline hydrobromide results in increased abundance of Arecoline] inhibits the reaction [the compound results in decreased expression of CCND1 protein] (PMID 30910432)
- the compound inhibits the reaction [[FASLG protein co-treated with idelalisib] results in decreased expression of CFLAR protein] (PMID 31445927)
- the compound inhibits the reaction [[FASLG protein co-treated with Miransertib] results in decreased expression of CFLAR protein] (PMID 31445927)
- the compound inhibits the reaction [[TNF protein co-treated with idelalisib] results in decreased expression of CFLAR protein] (PMID 31445927)
- the compound inhibits the reaction [[TNF protein co-treated with Miransertib] results in decreased expression of CFLAR protein] (PMID 31445927)
- the compound inhibits the reaction [sinensetin results in decreased expression of CTNNB1 protein] (PMID 39434434)
- the compound inhibits the reaction [TRIM26 protein affects the expression of CTNNB1 protein] (PMID 33549581)
- the compound promotes the reaction [SC-66 compound results in increased expression of DDIT3 protein] (PMID 37741534)
- the compound inhibits the reaction [Cadmium Chloride results in increased expression of ERN1 protein] (PMID 29444456)
- the compound inhibits the reaction [idelalisib inhibits the reaction [FASLG protein results in increased phosphorylation of RELA protein]] (PMID 31445927)
- the compound inhibits the reaction [Miransertib inhibits the reaction [FASLG protein results in increased phosphorylation of RELA protein]] (PMID 31445927)
- the compound inhibits the reaction [FOXP1 protein inhibits the reaction [Glucose results in increased expression of and results in increased secretion of FN1 protein]] (PMID 31494106)
- the compound inhibits the reaction [sinensetin results in decreased phosphorylation of GSK3B protein] (PMID 39434434)
- the compound inhibits the reaction [TRIM26 protein affects the phosphorylation of GSK3B protein] (PMID 33549581)
- the compound inhibits the reaction [Lapatinib inhibits the reaction [sodium arsenite results in increased expression of HIF1A protein]] (PMID 32890875)
- NFE2L2 protein promotes the reaction [the compound results in increased expression of HMOX1 protein] (PMID 31342299)
- the compound inhibits the reaction [sinensetin results in increased expression of IFNG protein] (PMID 39434434)
- the compound inhibits the reaction [[sodium arsenite co-treated with INS1 protein] affects the localization of SLC2A4 protein] (PMID 33743404)
- the compound inhibits the reaction [Cadmium Chloride results in increased expression of MAP3K5 protein] (PMID 29444456)
- the compound inhibits the reaction [rhoifolin results in increased expression of and results in increased phosphorylation of MAPK8 protein] (PMID 35383226)
- the compound inhibits the reaction [sinensetin results in decreased expression of MKI67 protein] (PMID 39434434)
- the compound inhibits the reaction [shogaol results in decreased expression of MMP2 protein] (PMID 36341865)
- the compound inhibits the reaction [OTUB2 protein affects the phosphorylation of MTOR protein] (PMID 37334762)
- the compound inhibits the reaction [TRIM26 protein affects the expression of MYC protein] (PMID 33549581)
- NFE2L2 protein promotes the reaction [the compound results in increased expression of NQO1 protein] (PMID 31342299)
- the compound inhibits the reaction [Potassium Dichromate results in decreased expression of OCLN protein] (PMID 37146930)
- the compound inhibits the reaction [1-Methyl-4-phenylpyridinium results in increased expression of PARP1 protein modified form] (PMID 31342299)
- the compound inhibits the reaction [Lapatinib inhibits the reaction [sodium arsenite results in decreased cleavage of PARP1 protein]] (PMID 32890875)
- the compound inhibits the reaction [Lapatinib inhibits the reaction [sodium arsenite results in increased expression of PCNA protein]] (PMID 32890875)
- the compound inhibits the reaction [Lapatinib inhibits the reaction [sodium arsenite results in increased expression of PTGS2 protein]] (PMID 32890875)
- the compound promotes the reaction [sodium arsenite results in increased expression of RPL18 mRNA] (PMID 37061066)
- the compound promotes the reaction [sodium arsenite results in increased expression of RPL18 protein] (PMID 37061066)
- the compound inhibits the reaction [Potassium Dichromate results in decreased expression of TJP1 protein] (PMID 37146930)
- the compound promotes the reaction [sodium arsenite results in increased expression of UBA52 mRNA] (PMID 37061066)
- the compound inhibits the reaction [Lapatinib inhibits the reaction [sodium arsenite results in increased expression of VEGFA protein]] (PMID 32890875)
- the compound inhibits the reaction [sinensetin results in decreased expression of VEGFA protein] (PMID 39434434)
- the compound inhibits the reaction [Cadmium Chloride results in increased expression of XBP1 protein alternative form] (PMID 29444456)

Effects on cell and tissue processes:
- the compound inhibits the reaction [glabridin results in decreased activation of protein kinase B activity], in Prostate, Cell Line, Tumor (PMID 36029289)
- the compound results in increased activation of protein kinase B activity, in Neural Stem Cells, Cell Line, Tumor (PMID 31342299)
- the compound inhibits the reaction [OTUB2 protein affects apoptotic process], in Cervix Uteri, Cell Line, Tumor (PMID 37334762)
- the compound inhibits the reaction [Resveratrol results in increased apoptotic process], in Tongue, Cell Line, Tumor (PMID 32621571)
- the compound inhibits the reaction [Cisplatin results in increased autophagy], in Hep G2 Cells (PMID 30550853)
- the compound inhibits the reaction [OTUB2 protein affects cell chemotaxis], in Cervix Uteri, Cell Line, Tumor (PMID 37334762)
- the compound inhibits the reaction [shogaol results in decreased cell chemotaxis], in Uterus, Cell Line, Tumor (PMID 36341865)
- the compound inhibits the reaction [TRIM26 protein affects cell chemotaxis], in Urinary Bladder, Cell Line, Tumor (PMID 33549581)
- the compound inhibits the reaction [OTUB2 protein affects cell migration], in Cervix Uteri, Cell Line, Tumor (PMID 37334762)
- the compound inhibits the reaction [TRIM26 protein affects cell migration], in Urinary Bladder, Cell Line, Tumor (PMID 33549581)
- the compound affects the reaction [Lapatinib affects the reaction [sodium arsenite affects cellular metabolic process]], in Urothelium, Cell Line, Transformed (PMID 32890875)
- the compound inhibits the reaction [OTUB2 protein affects cellular metabolic process], in Cervix Uteri, Cell Line, Tumor (PMID 37334762)
- the compound inhibits the reaction [Resveratrol results in decreased cellular metabolic process], in Tongue, Cell Line, Tumor (PMID 32621571)
- the compound inhibits the reaction [TRIM26 protein affects cellular metabolic process], in Urinary Bladder, Cell Line, Tumor (PMID 33549581)
- the compound results in increased cellular metabolic process, in Tongue, Cell Line, Tumor (PMID 32621571)
- the compound inhibits the reaction [[[Cisplatin results in increased cellular response to xenobiotic stimulus] which results in increased release from viral latency] which results in increased viral DNA genome replication], in Hep G2 Cells (PMID 30550853)
- the compound inhibits the reaction [[FASLG protein co-treated with Miransertib] results in increased cysteine-type endopeptidase activity], in Hep G2 Cells (PMID 31445927)
- the compound inhibits the reaction [[FASLG protein co-treated with Miransertib] results in increased cysteine-type endopeptidase activity], in Hepatocytes, Cells, Cultured (PMID 31445927)
- the compound inhibits the reaction [[TNF protein co-treated with Miransertib] results in increased cysteine-type endopeptidase activity], in Hep G2 Cells (PMID 31445927)
- the compound inhibits the reaction [[TNF protein co-treated with Miransertib] results in increased cysteine-type endopeptidase activity], in Hepatocytes, Cells, Cultured (PMID 31445927)
- the compound inhibits the reaction [idelalisib promotes the reaction [FASLG protein results in increased death-inducing signaling complex assembly]], in Hep G2 Cells (PMID 31445927)
- the compound inhibits the reaction [Miransertib promotes the reaction [FASLG protein results in increased death-inducing signaling complex assembly]], in Hep G2 Cells (PMID 31445927)
- the compound inhibits the reaction [[[INS protein co-treated with sodium arsenite] affects glucose metabolic process] which results in decreased metabolism of Glucose], in Fetus, Hepatocytes, Cell Line (PMID 33743404)
- the compound inhibits the reaction [1-Methyl-4-phenylpyridinium results in increased lipid oxidation], in Neural Stem Cells, Cell Line, Tumor (PMID 31342299)
- the compound inhibits the reaction [[1-Methyl-4-phenylpyridinium results in increased lipid oxidation] which results in increased abundance of Thiobarbituric Acid Reactive Substances], in Neural Stem Cells, Cell Line, Tumor (PMID 31342299)
- the compound inhibits the reaction [Rotenone results in increased lipid oxidation], in Neural Stem Cells, Cell Line, Tumor (PMID 31342299)
- the compound inhibits the reaction [[Rotenone results in increased lipid oxidation] which results in increased abundance of Thiobarbituric Acid Reactive Substances], in Neural Stem Cells, Cell Line, Tumor (PMID 31342299)
- the compound inhibits the reaction [1-Methyl-4-phenylpyridinium results in increased mitochondrial depolarization], in Neural Stem Cells, Cell Line, Tumor (PMID 31342299)
- the compound inhibits the reaction [Rotenone results in increased mitochondrial depolarization], in Neural Stem Cells, Cell Line, Tumor (PMID 31342299)
- the compound inhibits the reaction [rhoifolin results in increased negative regulation of cell migration], in Pancreas, Cell Line, Tumor (PMID 35383226)
- the compound inhibits the reaction [sinensetin results in increased negative regulation of cell migration], in A549 Cells (PMID 39434434)
- 2-(4-morpholinyl)-8-phenyl-4H-1-benzopyran-4-one inhibits the reaction [the compound inhibits the reaction [1-Methyl-4-phenylpyridinium results in increased negative regulation of cell population proliferation]], in Neural Stem Cells, Cell Line, Tumor (PMID 31342299)
- AKT1 protein promotes the reaction [the compound inhibits the reaction [1-Methyl-4-phenylpyridinium results in increased negative regulation of cell population proliferation]], in Neural Stem Cells, Cell Line, Tumor (PMID 31342299)
- the compound inhibits the reaction [1-Methyl-4-phenylpyridinium results in increased negative regulation of cell population proliferation], in Neural Stem Cells, Cell Line, Tumor (PMID 31342299)
- the compound inhibits the reaction [glabridin results in increased negative regulation of cell population proliferation], in Prostate, Cell Line, Tumor (PMID 36029289)
- the compound inhibits the reaction [Rotenone results in increased negative regulation of cell population proliferation], in Neural Stem Cells, Cell Line, Tumor (PMID 31342299)
- MK 2206 inhibits the reaction [the compound inhibits the reaction [1-Methyl-4-phenylpyridinium results in increased negative regulation of cell population proliferation]], in Neural Stem Cells, Cell Line, Tumor (PMID 31342299)
- NFE2L2 protein promotes the reaction [the compound inhibits the reaction [1-Methyl-4-phenylpyridinium results in increased negative regulation of cell population proliferation]], in Neural Stem Cells, Cell Line, Tumor (PMID 31342299)
- the compound inhibits the reaction [sinensetin results in increased negative regulation of epithelial to mesenchymal transition], in A549 Cells (PMID 39434434)
- the compound inhibits the reaction [Cadmium Chloride results in increased negative regulation of protein kinase B signaling], in Kidney Tubules, Proximal, Cell Line (PMID 29444456)
- the compound inhibits the reaction [[rhoifolin results in increased negative regulation of reactive oxygen species biosynthetic process] which results in decreased abundance of Reactive Oxygen Species], in Pancreas, Cell Line, Tumor (PMID 35383226)
- the compound inhibits the reaction [1-Methyl-4-phenylpyridinium results in increased positive regulation of apoptotic process], in Neural Stem Cells, Cell Line, Tumor (PMID 31342299)
- the compound inhibits the reaction [Cadmium Chloride results in increased positive regulation of apoptotic process], in Kidney Tubules, Proximal, Cell Line (PMID 29444456)
- the compound inhibits the reaction [glabridin results in increased positive regulation of apoptotic process], in Prostate, Cell Line, Tumor (PMID 36029289)
- the compound inhibits the reaction [Rotenone results in increased positive regulation of apoptotic process], in Neural Stem Cells, Cell Line, Tumor (PMID 31342299)
- the compound inhibits the reaction [rhoifolin results in increased positive regulation of catalase activity], in Pancreas, Cell Line, Tumor (PMID 35383226)
- the compound inhibits the reaction [FOXP1 protein inhibits the reaction [Glucose results in increased positive regulation of cell population proliferation]], in Mesangial Cells, Cells, Cultured (PMID 31494106)
- the compound inhibits the reaction [1-Methyl-4-phenylpyridinium results in increased positive regulation of cytolysis], in Neural Stem Cells, Cell Line, Tumor (PMID 31342299)
- the compound inhibits the reaction [Rotenone results in increased positive regulation of cytolysis], in Neural Stem Cells, Cell Line, Tumor (PMID 31342299)
- the compound inhibits the reaction [FOXP1 protein inhibits the reaction [Glucose results in increased positive regulation of extracellular matrix constituent secretion]], in Mesangial Cells, Cells, Cultured (PMID 31494106)
- the compound inhibits the reaction [rhoifolin results in increased positive regulation of glutathione peroxidase activity], in Pancreas, Cell Line, Tumor (PMID 35383226)
- the compound inhibits the reaction [Potassium Dichromate results in increased positive regulation of membrane permeability], in HaCaT Cells (PMID 37146930)
- the compound results in increased positive regulation of protein kinase B signaling, in Kidney Tubules, Proximal, Cell Line (PMID 29444456)
- the compound inhibits the reaction [1-Methyl-4-phenylpyridinium results in increased positive regulation of reactive oxygen species biosynthetic process], in Neural Stem Cells, Cell Line, Tumor (PMID 31342299)
- the compound inhibits the reaction [FOXP1 protein inhibits the reaction [Glucose results in increased positive regulation of reactive oxygen species biosynthetic process]], in Mesangial Cells, Cells, Cultured (PMID 31494106)
- the compound inhibits the reaction [Rotenone results in increased positive regulation of reactive oxygen species biosynthetic process], in Neural Stem Cells, Cell Line, Tumor (PMID 31342299)
- the compound inhibits the reaction [rhoifolin results in increased positive regulation of superoxide dismutase activity], in Pancreas, Cell Line, Tumor (PMID 35383226)
- the compound inhibits the reaction [[FASLG protein co-treated with idelalisib] results in increased release of cytochrome c from mitochondria], in Hep G2 Cells (PMID 31445927)
- the compound inhibits the reaction [[FASLG protein co-treated with Miransertib] results in increased release of cytochrome c from mitochondria], in Hep G2 Cells (PMID 31445927)
- the compound inhibits the reaction [Lapatinib inhibits the reaction [sodium arsenite results in increased wound healing, spreading of cells]], in Urothelium, Cell Line, Transformed (PMID 32890875)
- the compound inhibits the reaction [shogaol results in decreased wound healing, spreading of cells], in Uterus, Cell Line, Tumor (PMID 36341865)

Compound: AKT activator SC79 (MeSH C000614067)
